Activity of the RQC complex via ubiquitination and degradation of incompletely synthesized nascent proteins (by RQC2 and RKR1/LTN1) following ribosome dissociation (S.cerevisiae)
Organism: Saccharomyces cerevisiae S288C
Type: Gene Ontology causal activity model
Gene products: CDC48, RKR1, RQC1, RQC2, SLH1, VMS1

Activities in causal order:
1. ATP hydrolysis activity, enabled by SLH1 [direct assay: PMID 30893611]
   occurs in: cytosolic ribosome [PMID 30893611]
   part of: ribosome disassembly (part of rescue of stalled cytosolic ribosome) [PMID 30893611]
   directly positively regulates (+) step 2 (RQC2 ribosomal large subunit binding) [direct assay: PMID 30893611]

2. ribosomal large subunit binding, enabled by RQC2 [direct assay: PMID 25554787]
   occurs in: cytosolic ribosome [PMID 25554787]
   part of: rescue of stalled cytosolic ribosome [PMID 25554787]
   directly positively regulates (+) step 3 (RQC2 alpha-aminoacyl-tRNA binding) [direct assay: PMID 25554787]

3. alpha-aminoacyl-tRNA binding, enabled by RQC2 [direct assay: PMID 31133701]
   input: Ala-tRNA(Ala) [PMID 31133701]
   occurs in: cytosolic ribosome [PMID 31133701]
   part of: CAT tailing [PMID 31133701]
   provides input for step 4 (RKR1 ubiquitin protein ligase activity) [direct assay: PMID 31133701]

4. ubiquitin protein ligase activity, enabled by RKR1 [direct assay: PMID 27385828]
   occurs in: cytosolic ribosome [PMID 27385828]
   part of: ribosome-associated ubiquitin-dependent protein catabolic process (part of rescue of stalled cytosolic ribosome) [PMID 27385828]
   directly positively regulates (+) step 7 (VMS1 RNA endonuclease activity) [direct assay: PMID 27385828]; step 5 (RQC1 protein-macromolecule adaptor activity) [direct assay: PMID 27385828]

5. protein-macromolecule adaptor activity, enabled by RQC1 [direct assay: PMID 27129255]
   input: CDC48 [PMID 27129255]
   part of: ribosome-associated ubiquitin-dependent protein catabolic process (part of rescue of stalled cytosolic ribosome) [PMID 27129255]
   directly positively regulates (+) step 6 (CDC48 polyubiquitin modification-dependent protein binding) [direct assay: PMID 27129255]

6. polyubiquitin modification-dependent protein binding, enabled by CDC48 [direct assay: PMID 27129255]
   part of: ribosome-associated ubiquitin-dependent protein catabolic process [PMID 27129255]

7. RNA endonuclease activity, enabled by VMS1 [direct assay: PMID 31189955]
   output: tRNA precursor [PMID 31189955]
   part of: rescue of stalled cytosolic ribosome [PMID 31189955]